RHEA:16545: formyl-CoA transferase

Enzyme classification: EC 2.8.3.16, formyl-CoA transferase
Equation: formyl-CoA + oxalate = oxalyl-CoA + formate
Participants:
- formyl-CoA [formyl-CoA(4−)]: CHEBI:57376; formula C22H32N7O17P3S, charge -4; SMILES CC(C)(COP(=O)([O-])OP(=O)([O-])OC[C@H]1O[C@@H](n2cnc3c(N)ncnc32)[C@H](O)[C@@H]1OP(=O)([O-])[O-])[C@@H](O)C(=O)NCCC(=O)NCCSC=O
- oxalate [oxalate(2−)]: CHEBI:30623; formula C2O4, charge -2; SMILES O=C([O-])C(=O)[O-]
- oxalyl-CoA [oxalyl-CoA(5−)]: CHEBI:57388; formula C23H31N7O19P3S, charge -5; SMILES CC(C)(COP(=O)([O-])OP(=O)([O-])OC[C@H]1O[C@@H](n2cnc3c(N)ncnc32)[C@H](O)[C@@H]1OP(=O)([O-])[O-])[C@@H](O)C(=O)NCCC(=O)NCCSC(=O)C(=O)[O-]
- formate: CHEBI:15740; formula CHO2, charge -1; SMILES O=C[O-]
Reaction SMILES (left to right): [H]C(=O)SCCNC(=O)CCNC(=O)[C@H](O)C(C)(C)COP(=O)([O-])OP(=O)([O-])OC[C@H]1O[C@@H](N2C=NC3=C2N=CN=C3N)[C@H](O)[C@@H]1OP(=O)([O-])[O-].O=C([O-])C(=O)[O-]>>CC(C)(COP(=O)([O-])OP(=O)([O-])OC[C@H]1O[C@@H](N2C=NC3=C2N=CN=C3N)[C@H](O)[C@@H]1OP(=O)([O-])[O-])[C@@H](O)C(=O)NCCC(=O)NCCSC(=O)C(=O)[O-].[H]C(=O)[O-]
Status: approved, chemically balanced.
Gene Ontology function: GO:0033608 formyl-CoA transferase activity
Cross-references: M-CSA M0155; KEGG R07290; EcoCyc RXN0-1382; MetaCyc RXN0-1382

Enzymes curated in Swiss-Prot (40 proteins, 40 organisms):
- Escherichia coli (strain K12): frc, Formyl-CoA:oxalate CoA-transferase (P69902; experimental; PMID:18245280)
- Oxalobacter formigenes: frc, Formyl-CoA:oxalate CoA-transferase (O06644; experimental; PMID:15213226, PMID:18162462, PMID:18245280, PMID:2361939, PMID:9150242)
- Afipia carboxidovorans (strain ATCC 49405 / DSM 1227 / KCTC 32145 / OM5) (Oligotropha carboxidovorans): frc, Formyl-CoA:oxalate CoA-transferase (B6JE29; by sequence model)
- Bradyrhizobium diazoefficiens (strain JCM 10833 / BCRC 13528 / IAM 13628 / NBRC 14792 / USDA 110): frc, Formyl-CoA:oxalate CoA-transferase (Q89QH2; by sequence model)
- Bradyrhizobium sp. (strain BTAi1 / ATCC BAA-1182): frc, Formyl-CoA:oxalate CoA-transferase (A5EGD7; by sequence model)
- Bradyrhizobium sp. (strain ORS 278): frc, Formyl-CoA:oxalate CoA-transferase (A4YXN2; by sequence model)
- Escherichia coli (strain 55989 / EAEC): frc, Formyl-CoA:oxalate CoA-transferase (B7LBS7; by sequence model)
- Escherichia coli (strain ATCC 8739 / DSM 1576 / NBRC 3972 / NCIMB 8545 / WDCM 00012 / Crooks): frc, Formyl-CoA:oxalate CoA-transferase (B1IX88; by sequence model)
- Escherichia coli (strain K12 / DH10B): frc, Formyl-CoA:oxalate CoA-transferase (B1X9P6; by sequence model)
- Escherichia coli (strain K12 / MC4100 / BW2952): frc, Formyl-CoA:oxalate CoA-transferase (C4ZVR1; by sequence model)
- Escherichia coli (strain SE11): frc, Formyl-CoA:oxalate CoA-transferase (B6I6S5; by sequence model)
- Escherichia coli (strain SMS-3-5 / SECEC): frc, Formyl-CoA:oxalate CoA-transferase (B1LMH0; by sequence model)
- Escherichia coli (strain UTI89 / UPEC): frc, Formyl-CoA:oxalate CoA-transferase (Q1R8Z2; by sequence model)
- Escherichia coli O127:H6 (strain E2348/69 / EPEC): frc, Formyl-CoA:oxalate CoA-transferase (B7UG84; by sequence model)
- Escherichia coli O139:H28 (strain E24377A / ETEC): frc, Formyl-CoA:oxalate CoA-transferase (A7ZPI2; by sequence model)
- Escherichia coli O157:H7: frc, Formyl-CoA:oxalate CoA-transferase (Q8XBR7; by sequence model)
- Escherichia coli O157:H7 (strain EC4115 / EHEC): frc, Formyl-CoA:oxalate CoA-transferase (B5YYX4; by sequence model)
- Escherichia coli O17:K52:H18 (strain UMN026 / ExPEC): frc, Formyl-CoA:oxalate CoA-transferase (B7N5X4; by sequence model)
- Escherichia coli O1:K1 / APEC: frc, Formyl-CoA:oxalate CoA-transferase (A1ADQ1; by sequence model)
- Escherichia coli O45:K1 (strain S88 / ExPEC): frc, Formyl-CoA:oxalate CoA-transferase (B7MH34; by sequence model)
- Escherichia coli O6:H1 (strain CFT073 / ATCC 700928 / UPEC): frc, Formyl-CoA:oxalate CoA-transferase (Q8FFE8; by sequence model)
- Escherichia coli O6:K15:H31 (strain 536 / UPEC): frc, Formyl-CoA:oxalate CoA-transferase (Q0TF87; by sequence model)
- Escherichia coli O7:K1 (strain IAI39 / ExPEC): frc, Formyl-CoA:oxalate CoA-transferase (B7NPQ8; by sequence model)
- Escherichia coli O8 (strain IAI1): frc, Formyl-CoA:oxalate CoA-transferase (B7M6P3; by sequence model)
- Escherichia coli O81 (strain ED1a): frc, Formyl-CoA:oxalate CoA-transferase (B7MY33; by sequence model)
- Escherichia coli O9:H4 (strain HS): frc, Formyl-CoA:oxalate CoA-transferase (A8A2M8; by sequence model)
- Rhodopseudomonas palustris (strain ATCC BAA-98 / CGA009): frc, Formyl-CoA:oxalate CoA-transferase (Q6N8F8; by sequence model)
- Rhodopseudomonas palustris (strain BisA53): frc, Formyl-CoA:oxalate CoA-transferase (Q07Q82; by sequence model)
- Rhodopseudomonas palustris (strain BisB18): frc, Formyl-CoA:oxalate CoA-transferase (Q217M3; by sequence model)
- Rhodopseudomonas palustris (strain BisB5): frc, Formyl-CoA:oxalate CoA-transferase (Q139H7; by sequence model)
- Rhodopseudomonas palustris (strain HaA2): frc, Formyl-CoA:oxalate CoA-transferase (Q2IUI7; by sequence model)
- Rhodopseudomonas palustris (strain TIE-1): frc, Formyl-CoA:oxalate CoA-transferase (B3QBS6; by sequence model)
- Shigella boydii serotype 18 (strain CDC 3083-94 / BS512): frc, Formyl-CoA:oxalate CoA-transferase (B2TWX3; by sequence model)
- Shigella boydii serotype 4 (strain Sb227): frc, Formyl-CoA:oxalate CoA-transferase (Q31Y97; by sequence model)
- Shigella dysenteriae serotype 1 (strain Sd197): frc, Formyl-CoA:oxalate CoA-transferase (Q32DG9; by sequence model)
- Shigella flexneri: frc, Formyl-CoA:oxalate CoA-transferase (P69903; by sequence model)
- Shigella flexneri serotype 5b (strain 8401): frc, Formyl-CoA:oxalate CoA-transferase (Q0T2C3; by sequence model)
- Shigella sonnei (strain Ss046): frc, Formyl-CoA:oxalate CoA-transferase (Q3YZF6; by sequence model)
- Streptomyces avermitilis (strain ATCC 31267 / DSM 46492 / JCM 5070 / NBRC 14893 / NCIMB 12804 / NRRL 8165 / MA-4680): frc, Formyl-CoA:oxalate CoA-transferase (Q82M40; by sequence model)
- Streptomyces coelicolor (strain ATCC BAA-471 / A3(2) / M145): frc, Formyl-CoA:oxalate CoA-transferase (O87838; by sequence model)

Literature: PMID:18245280, PMID:12844490, PMID:2361939
